Gluconeogenesis in Salinispora arenicola (strain CNS-205)

Class: Carbohydrate biosynthesis

Member: Phosphoenolpyruvate carboxykinase [GTP], gene pckG (Sare_0807), UniProt A8M2V8, EC 4.1.1.32
  oxaloacetate + GTP = phosphoenolpyruvate + GDP + CO2 [RHEA:10388]
  Cofactors: Mn(2+)
  Location: Cytoplasm
  Evidence for the pathway: by sequence model
